RAD1
Organism: Homo sapiens

Complexes listed under this subunit:
9b-1-1 complex: RAD1, HUS1, RAD9B [CORUM; PMID 14611806]
9b-1b-1 complex: RAD1, RAD9B, HUS1B [CORUM; PMID 14611806]
HT_DM_Cluster261: RAD1, HUS1, RAD9B, HUS1B, RAD9A [Compleat; PMID 22036573]
9-1-1-FEN1 complex: RAD1, HUS1, FEN1, RAD9A [CORUM, Compleat; PMID 15556996]
9-1-1-APE1 complex: RAD1, HUS1, APEX1, RAD9A [CORUM, Compleat; PMID 17426133]
9-1-1-RHINO complex: RAD1, HUS1, RAD9A, RHNO1 [CORUM, PDB; PMID 25602520; PDB:8wu8, PDB:6j8y]
9-1-1 complex: RAD1, HUS1, RAD9A [CORUM, Compleat, ComplexPortal, PDB, SPIKE; PMID 17426133, 11572977, 11340080, 19446481, 15279787, 11907025, 14755292, 9872989, 19464297; PDB:3G65, PDB:3g65, PDB:3ggr, PDB:3a1j, PDB:3GGR, PDB:3A1J]